Organism: Escherichia coli K-12 MG1655
General function: integral component of membrane
Specific function: Overproduction is toxic.

Gene Ontology:
Function: integral component of membrane

Protein: Protein HokA (hokA, b4455, UniProt P37305)